Liebal2012 - B.subtilis post-transcriptional instability model (BioModels BIOMD0000000459)

Organism: Bacillus subtilis
Publication: PMID 22511268

Liebal2012 - B.subtilis post-transcription instability model
An important transcription factor of B.subsilis is sigma B . Liebal et al. (2012) have performed experiments in B.subtilis wild type and mutant straits to test and validate a mathematical model of the dynamics of sigma B activity. The following three models were constructed and their ability to fit the experimental data were tested. 1) Transcription inhibition model (MODEL1212180000), 2) sigma B proteolysis model (MODEL1302080000) and 3) Post-transcriptional instability model (MODEL1302080001). This model corresponds to the post-transcription instability model (MODEL1302080001).
This model is described in the article:
Proteolysis of beta-galactosidase following SigmaB activation in Bacillus subtilis.
Liebal UW, Sappa PK, Millat T, Steil L, Homuth G, Völker U, Wolkenhauer O.
2012 Jun;8(6):1806-14.
Abstract:
In Bacillus subtilis the σ(B) mediated general stress response provides protection against various environmental and energy related stress conditions. To better understand the general stress response, we need to explore the mechanism by which the components interact. Here, we performed experiments in B. subtilis wild type and mutant strains to test and validate a mathematical model of the dynamics of σ(B) activity. In the mutant strain BSA115, σ(B) transcription is inducible by the addition of IPTG and negative control of σ(B) activity by the anti-sigma factor RsbW is absent. In contrast to our expectations of a continuous β-galactosidase activity from a ctc::lacZ fusion, we observed a transient activity in the mutant. To explain this experimental finding, we constructed mathematical models reflecting different hypotheses regarding the regulation of σ(B) and β-galactosidase dynamics. Only the model assuming instability of either ctc::lacZ mRNA or β-galactosidase protein is able to reproduce the experiments in silico. Subsequent Northern blot experiments revealed stable high-level ctc::lacZ mRNA concentrations after the induction of the σ(B) response. Therefore, we conclude that protein instability following σ(B) activation is the most likely explanation for the experimental observations. Our results thus support the idea that B. subtilis increases the cytoplasmic proteolytic degradation to adapt the proteome in face of environmental challenges following activation of the general stress response. The findings also have practical implications for the analysis of stress response dynamics using lacZ reporter gene fusions, a frequently used strategy for the σ(B) response.
Figure 3a of the reference article has been reproduced. beta-galactosidase (lacz in model) activity at different concentrations of IPTG (100M, 200M and 1000M) has been reproduced. SED-ML (Simulation Experiment Description Markup Language) file is available for this model (see curation tab).

Compartments: compartment (size 1) GO:0005623

Species
- IPTG: initial 100; fixed; CHEBI:61448
- sigb: initial 0; InterPro IPR006288
- lacz: initial 0; GO:0015925
- x: initial 0; CHEBI:35222

Reactions
1. v1: IPTG <=> sigb
   modifiers: IPTG, sigb
   rate = IPTG * kbs - kbd * sigb
   GO:0006508, GO:0009058
2. v2: sigb <=> lacz
   modifiers: x, sigb, lacz
   rate = kzs * sigb - lacz * (kzd + kzx * x)
   GO:0006508, GO:0009058
3. v3: sigb <=> x
   modifiers: sigb, x
   rate = kxs * sigb - kxd * x
   GO:0006508, GO:0009058

Parameters
kbd = 0.0164812; kbs = 100; kxd = 1.08559e-09; kxs = 9.32517e-08; kzd = 1.34615e-07; kzs = 9.03538e-07; kzx = 0.00317772